Organism: Homo sapiens

Steps, following the curated links (steps without a link are placed after those that make their inputs):

Step 1: Assembly of IFT B complex
Based on studies done in C. reinhardtii, C. elegans and mouse, the human IFT B complex likely consists of, minimally, IFT20, RABL5/IFT22, HSPB11/IFT25, IFT27, IFT46, IFT52, TRAF3IP1/IFT54, IFT74, IFT80, IFT81, IFT88, CLUAP/QILIN, IFT70/TTC30, and TTC26/IFT56, with IFT172 being an additional candidate (Follit et al, 2009; Piperno and Mead, 1997; Cole et al, 1998; Cole, 2003; Ou, 2007; Hallbritter et al, 2013; reviewed in Taschner et al, 2012). Work in C. reinhardtii and mouse suggests that IFT B consists of a salt stable core complex of IFT88, IFT81, IFT74, IFT70, IFT52, IFT46 IFT 27, IFT25 and IFT22 with peripheral, weakly associated subunits IFT 172, IFT80, IFT57, CLUAP, TTC26 and IFT20 (Lucker et al, 2005; Lucker et al, 2010; Follit et al, 2009; Bhogaraju et al, 2011). In Chlamydomonas, core components IFT81 and IFT74 have been shown to interact directly and a stable sub-complex of IFT81/74/27/25 has been demonstrated (Lucker et al, 2005; Taschner et al, 2011). Human IFT81 and IFT74 have likewise been shown to directly interact and to form a tubulin-binding complex (Bhogaraju et al, 2013). A recent study has elucidated more detail of the protein-protein interactions that direct the assembly of the IFTB complex (Taschner et al, 2014).
This reaction shows putative human IFT B proteins assembling in a single step; details of how and when this assembly occurs are not shown, nor are the specific protein-protein interactions within the complex or details of how IFT B is regulated. Moreover, this reaction shows the formation of a presumptive IFT B* complex, lacking IFT20, to allow the recruitment of IFT20 from the Golgi compartment to be depicted.
Inputs: IFT57 + TTC30 + IFT46 + IFT80 + IFT52 + IFT22 + IFT74 + CLUAP (IFT38) + IFT81 + IFT56 + IFT172 + IFT25 + IFT27 + IFT88 + TRAF3IP1 (IFT54)
Outputs: HSPB11:IFT172:IFT27:IFT46:IFT52:IFT57:IFT74:IFT80:IFT81:IFT88:RABL5:TRAF3IP1
Location: cilium
Where:
  TTC30 = any of TTC30B (IFT70B), TTC30A (IFT70A)
  HSPB11:IFT172:IFT27:IFT46:IFT52:IFT57:IFT74:IFT80:IFT81:IFT88:RABL5:TRAF3IP1 = complex of IFT57, TTC30, IFT46, IFT80, IFT52, IFT22, IFT74, CLUAP (IFT38), IFT81, IFT56, IFT172, IFT25, IFT27, IFT88, TRAF3IP1 (IFT54)
PMID: 12795688, 19253336, 15955805, 25349261, 22118932, 23990561, 9585417, 9114011, 17314406, 24140113, 20435895
Next: step 2

Step 2: TRAF3IP1 binds IFT20
IFT20 is unique among IFT B components in that, in addition to being localized at the cilium and the centrosome, a pool of IFT20 exists at the Golgi in complex with the golgin protein TRIP11 (Follit et al, 2006; Follit et al, 2008; Follit et al, 2009). Independent of its interaction with TRIP11, IFT20 has been shown to interact with the IFT B complex member TRAF3IP1 at the cilium, and overexpression of TRAF3IP1 displaces IFT20 from the Golgi (Follit et al, 2009). Partial depletion of IFT20 disrupts the traffic of membrane proteins to the cilium (Follit et al, 2006; Follit et al, 2009). Taken together, these data suggest a model where TRAF3IP1 mediates recruitment of IFT20-carrying vesicles from the Golgi to the site of cilium assembly, thus completing assembly of the IFT B complex and delivering both lipid and protein cargo for cilium biogenesis (Follit et al, 2008; Follit et al, 2009; reviewed in Ishikawa et al, 2011).
Inputs: IFT20 [Golgi membrane] + HSPB11:IFT172:IFT27:IFT46:IFT52:IFT57:IFT74:IFT80:IFT81:IFT88:RABL5:TRAF3IP1 [cilium]
Outputs: IFT B [cilium]
Where:
  IFT B = complex of IFT20, HSPB11:IFT172:IFT27:IFT46:IFT52:IFT57:IFT74:IFT80:IFT81:IFT88:RABL5:TRAF3IP1
PMID: 16775004, 19253336, 19112494, 21427764

Step 3: Assembly of IFT A complex
The IFT A complex is believed to be composed of six components: WDR19/IFT144, IFT140, IFT122, TTC21B/IFT139, WDR35/IFT121 and IFT43 (Piperno et al, 1998; Cole and Snell, 2009; reviewed in Taschner et al, 2012). Each of these proteins was identified as a TULP3-interacting protein in human cells, supporting the notion established in other organisms that they are all components of the IFT A complex (Mukhopadhyay et al, 2010; reviewed in Taschner et al, 2012). The IFT A proteins are large and generally have similar domain organization, consisting of N-terminal WD motifs and C-terminal TPR repeats. These protein interaction domains may help the IFT A complex scaffold recruitment of the IFT B complex, as well as recruit ciliary cargo and motor proteins. Intriguingly, the domain structure of IFT A proteins is similar to that of nucleoporins and coat proteins and it has been suggested that they evolved from a coat protein precursor, consistent with a role in vesicle trafficking (Devos et al, 2004; Jekely and Arendt, 2006).
Details of protein-protein interactions within the IFT A complex are not known, nor are the details of how and where the complex assembles in a human cell.
Inputs: WDR35 + IFT43 + IFT140 + IFT122 + TTC21B + WDR19
Outputs: IFT A
Location: cilium
Where:
  IFT A = complex of WDR35, IFT43, IFT140, IFT122, TTC21B, WDR19
PMID: 19450523, 20889716, 22118932, 15523559, 16435301, 9852153

Step 4: Assembly of the anterograde IFT train
IFT particles were first characterized in Chlamydomonas reinhardtii, where they were observed by differential interference contrast microscopy as electron-dense granules that move along doublet microtubules of the ciliary axoneme (Kozminski et al, 1993; Kozminski et al, 1995; reviewed in Pedersen et al, 2008). More recent ultrastructural analysis of Chlamydomonas flagella confirms the presence of two distinct types of IFT trains, a longer, less electron-opaque anterograde train and shorter, more opaque retrograde trains. Both the anterograde and retrograde trains are associated with the outer microtubule doublets and with the inner surface of the flagellar membrane (Pigino et al, 2009). Isolation and characterization of IFT particles revealed that they consist of 2 biochemically distinct subcomplexes, IFT A and IFT B that are widely conserved in ciliated organisms (Piperno et al, 1997; Cole et al, 1998; reviewed in Sung and Leroux, 2013). Anterograde traffic is driven by kinesin-2 type motors in an ATP-dependent manner. Evidence from C. elegans suggests distinct and sequential roles for the canonical heterotrimeric kinesin-2 motor and the alternate homodimeric kinesin-2, OSM-3 (homologue of human KIF17) in mediating anterograde transport, but this has not been demonstrated in human cells where the canonical kinesin-2 motor predominates (Evans et al, 2006; Snow et al, 2004; Ou et al, 2005). Human KIF17 appears to be required in some cell types for cilia formation, and plays a role in the import of some ciliary cargo (Jenkins et al, 2006; Insinna et al, 2008; Insinna et al, 2009; Dishinger et al, 2010; reviewed in Verhey et al, 2011). Assembly of the anterograde IFT trains at the base of the cilium may be facilitated by the BBSome complex, which has also been shown to display IFT-like movement along the axoneme; however, the BBSome is highly sub-stoichiometric with respect to the IFT complex, so this notion requires more substantiation (Ou et al, 2005; Wei et al, 2012; Blacque et al, 2004; Nachury et al, 2007; Lechtreck et al, 2009; reviewed in Sung and Leroux, 2013). Studies in C. elegans also suggest a role for ARL13B and ARL3 in regulating the stability of the anterograde IFT train (Li et al, 2010).
Inputs: active kinesin-2 motors + IFT A + IFT B + dynein-2
Outputs: anterograde IFT trains
Location: cilium
Where:
  active kinesin-2 motors = complex of Kinesin-2 motors, acetylated microtubule
  Kinesin-2 motors = any of Kinesin-2, KIF17 dimer
  Kinesin-2 = complex of KIF3A, KIFAP3, KIF3A partners
  KIF3A partners = any of KIF3B, KIF3C
  KIF17 dimer = complex of 2 KIF17
  dynein-2 = complex of 2 DYNC2LI1, WDR60 (DYNC2I1), WDR34 (DYNC2I2), DNYC2H1 dimer, 2 dynein-2 light chains
  DNYC2H1 dimer = complex of 2 DYNC2H1
  dynein-2 light chains = any of DYNLL1, DYNLL2, DYNLRB1, DYNLRB2, DYNLT5, DYNLT2B, DYNLT2
  anterograde IFT trains = complex of active kinesin-2 motors, IFT A, IFT B, dynein-2
PMID: 22922713, 20526328, 18304522, 9114011, 24296415, 16049494, 21936775, 16492809, 15231740, 16782012, 20530210, 15489852, 17574030, 19805633, 19384852, 9585417, 8516294, 19147001, 8522608
Next: step 5

Step 5: Anterograde IFT
Anterograde trains travel along the axoneme of the cilium at an estimated rate of 2 micrometers per second in an ATP- and kinesin-2-dependent fashion (reviewed in Cole and Snell, 2009). Although the particulars of IFT train-cargo interactions have not been fully elaborated, recent studies in C. reinhardtii and human cells have shown that the IFT B components IFT74 and IFT81 have tubulin-binding sites, while IFT46 is required for the ciliary transport of the outer dynein arm, and more recently, TTC26 has been shown to be required for the transport of motility-related proteins into the flagella (Bhogaraju et al, 2013; Ahmed et al, 2008; Hou et al, 2007; Ishikawa et al, 2014; reviewed in Bhogarju et al, 2014).
Inputs: anterograde IFT trains [cilium]
Outputs: anterograde IFT trains [ciliary tip]
PMID: 19450523, 24596149, 23990561, 17312020, 18852297, 24616010
Next: step 6

Step 6: The anterograde IFT train dissociates
Based on work done in C. reinhardtii and Trypanosoma brucei, anterograde IFT trains are believed to disassemble at the ciliary tip, releasing cargo and the IFT motors. Smaller retrograde trains are subsequently reassembled for transport back to the ciliary base (Iomini et al, 2001; Buisson et al, 2013; Pigino et al, 2009; reviewed in Ishikawa et al, 2011; Bhogaraju et al, 2013). A direct interaction between IFT27 and the nucleotide-free form of ARL6 may contribute to ARL6 activation and in this way contribute to ciliary exit of some cargo (Liew et al, 2014).
Inputs: anterograde IFT trains [ciliary tip]
Outputs: IFT A [ciliary tip] + dynein-2 [ciliary tip] + IFT B [ciliary tip] + acetylated microtubule [axonemal microtubule] + Kinesin-2 motors [ciliary tip]
PMID: 11285270, 23945166, 25443296, 19805633, 21427764, 22992454
Next: step 7

Step 7: Assembly of the retrograde IFT train
Remodelling of IFT trains is thought to occur at the ciliary tip (Iomini et al, 2001; Buisson et al, 2013; reviewed in Snell and Cole, 2009). Retrograde transport is driven by the multi-subunit dynein-2 motor in an ATP-dependent fashion (Hou et al, 2004; Pazour et al, 1999; Porter et al, 1999; reviewed in Cole and Snell, 2009; Ishikawa et al, 2011). Mutations in genes encoding members of the IFT A complex or the dynein-2 motor generally result in short, swollen cilia that abnormally accumulate IFT components (Iomini et al, 2009; Piperno et al, 1998; Pazour et al, 1999). The subunit composition of the human dynein-2 complex has recently been analyzed and preliminary characterization of the IFT A complex has begun, but detailed understanding of the molecular architecture of the retrograde IFT trains is still lacking (Assante et al, 2014; Piperno et al, 1998; Mukhopadhyay et al, 2010; reviewed in Taschner et al, 2012).
Inputs: IFT A + IFT B + active dynein-2 motors + Kinesin-2 motors
Outputs: retrograde IFT trains
Location: ciliary tip
Where:
  active dynein-2 motors = complex of dynein-2, acetylated microtubule
  retrograde IFT trains = complex of IFT A, IFT B, active dynein-2 motors, Kinesin-2 motors
PMID: 11285270, 19450523, 9585416, 10069812, 20889716, 19720863, 22118932, 25205765, 15269286, 21427764, 22992454, 9852153
Next: step 8

Step 8: Retrograde IFT
Retrograde trains are shorter than anterograde particles and travel along the cilliary axoneme at an estimated rate of 3 micrometers per second (reviewed in Cole and Snell, 2009).
Inputs: retrograde IFT trains [ciliary tip]
Outputs: retrograde IFT trains [cilium]
PMID: 19450523
Next: step 9

Step 9: The retrograde IFT train dissociates
At the base of the cilium, retrograde trains are believed to disassemble and recycle for a subsequent round of IFT transport (Iomini et al, 2001; Buisson et al, 2013; reviewed in Ishikawa et al, 2011; Cole and Snell, 2009).
Inputs: retrograde IFT trains [cilium]
Outputs: Kinesin-2 motors [cilium] + acetylated microtubule [axonemal microtubule] + IFT A [cilium] + IFT B [cilium] + dynein-2 [cilium]
PMID: 11285270, 19450523, 21427764, 22992454

Step 10: TNPO1 binds KIF17 dimer
KIF17 is an alternate kinesin-2 motor that is required in some cell types for anterograde IFT and for the ciliary localization of CNG (Ou et al, 2005; Jenkins et al, 2006; Insinna et al, 2008; Insinna et al, 2009; Li et al, 2010; reviewed in Scholey, 2008; Verhey et al, 2011). KIF17 contains a C-terminal ciliary localization signal that mediates its interaction with nuclear import factor TNPO1 (importin beta-2). This interaction is required for the ciliary targeting of KIF17 and is regulated by RAN GTP levels such that the interaction is promoted in the cytosol where RAN:GTP levels are low, and is destabilized in the cilium where RAN:GTP levels are high (Dishinger et al, 2010). The roles of TNPO1 and the RAN:GTP gradient in promoting ciliary localization of KIF17 are analogous to their roles in nuclear import and provide evidence for the first time of conserved mechanisms governing nuclear and ciliary localization (Dishinger et al, 2010; Devos et al, 2004; Gruss, 2010).
Inputs: KIF17 dimer + TNPO1
Outputs: KIF17 dimer:TNPO1
Location: cytosol
Where:
  KIF17 dimer:TNPO1 = complex of KIF17 dimer, TNPO1
PMID: 20530210, 16782012, 18180368, 19384852, 20526328, 20526327, 18304522, 16049494, 21936775, 15523559
Next: step 11

Step 11: KIF17 enters the cilium
Ciliary localization of the alternative kinesin-2 motor KIF17 depends on TNPO1 and the RAN:GDP/RAN:GTP gradient. Once in the cilium, the TNPO1:KIF17 complex is likely dissociated by RAN:GTP binding and subsequent GTP hydrolysis, freeing KIF17 to play its role in anterograde IFT transport (Dishinger et al, 2010).
Inputs: KIF17 dimer:TNPO1 [cytosol]
Outputs: KIF17 dimer:TNPO1 [cilium]
PMID: 20526328

Step 12: TRIP11:IFT20 dissociates
IFT20 is a member of the IFT B anterograde complex that is required for cilia formation and that, uniquely among IFT proteins, is found at the Golgi in addition to the centrosome and the cilium. Fluorescently-labelled IFT20 shuttles between the Golgi complex and the cilium and the ciliary microtubules (Follit et al, 2006; Follit et al, 2009). Golgi-association of IFT20 depends on interaction with the peripheral membrane protein TRIP11 and this interaction occurs independently of the IFT B complex (Follit et al, 2008). Golgi-localization of IFT20 is abolished in cells lacking TRIP11, and cilia in these cells are short and have a depleted complement of polycystin-2, a ciliary-localized membrane protein (Follit et al, 2008). RNAi-depletion of IFT20 in mammalian cells similarly compromises the traffic of polycystin-2 to the cilium (Follit et al, 2006). These data suggest that IFT20 may have a role at the Golgi complex in sorting and transporting membrane proteins that are destined for the cilium (Follit et al, 2006; Follit et al, 2008; Follit et al, 2009). IFT54, another IFT B component that is localized at the cilia, interacts with IFT20 but not with TRIP11, and overexpression of IFT54 displaces IFT20 from the Golgi. This supports a model where, after dissociation of the TRIP11:IFT20 complex, IFT54 docks IFT20 at the cilium, possibly on the surface of Golgi-derived vesicles, thus completing assembly of the IFT B complex and delivering ciliary membrane and membrane proteins to the site of cilium assembly (Follit et al, 2009; Omori et al, 2008; Li et al, 2008).
Inputs: IFT20:TRIP11
Outputs: TRIP11 + IFT20
Location: Golgi membrane
Where:
  IFT20:TRIP11 = complex of TRIP11, IFT20
PMID: 16775004, 18369462, 19253336, 19112494, 18364699

Genes (41): DYNC2H1, DYNC2I1, DYNC2I2, DYNC2LI1, DYNLL1, DYNLL2, DYNLRB1, DYNLRB2, DYNLT2, DYNLT2B, DYNLT5, IFT122, IFT140, IFT172, IFT20, IFT22, IFT25, IFT27, IFT38, IFT43, IFT46, IFT52, IFT54, IFT56, IFT57, IFT70A, IFT70B, IFT74, IFT80, IFT81, IFT88, KIF17, KIF3A, KIF3B, KIF3C, KIFAP3, TNPO1, TRIP11, TTC21B, WDR19, WDR35

Pathway: Intraflagellar transport
Reactome R-HSA-5620924; GO: intraciliary transport involved in cilium assembly (GO:0035735)

Part of: Assembly of the 9+0 primary cilium

Intraflagellar transport (IFT) is a motor-based process that controls the anterograde and retrograde transport of large protein complexes, ciliary cargo and structural components along the ciliary axoneme (reviewed in Cole and Snell, 2009). IFT particles contain two multiprotein IFT subcomplexes, IFT A and IFT B, with ~6 and ~15 subunits, respectively. Linear arrays of IFT A and IFT B 'trains' assemble at the ciliary base along with the active plus-end directed kinesin-2 motors and the inactive dynein motors and traffic along the microtubules at a rate of ~2 micrometers per second. At the ciliary tip, the IFT trains disassemble, releasing cargo and motors, and smaller IFT trains are subsequently reassembled for retrograde traffic driven by the now active minus-end directed dynein-2 motors. Retrograde trains travel down the length of the axoneme at a rate of ~3 micrometers per second and are disassembled and recycled for further rounds of transport at the ciliary base (reviewed in Taschner et al, 2012; Bhogaraju et al, 2013; Ishikawa et al, 2011). Mutations in kinesin-2 motors or IFT B complex members tend to abrogate cilium formation, while mutations in dynein-2 motor or in IFT A complex members generally result in short, bulging cilia that abnormally accumulate IFT particles. These observations are consistent with a primary role for IFT B and IFT A complexes in anterograde and retrograde transport, respectively (see for instance, Huangfu et al, 2005; Follit et al, 2006; May et al, 2005; Tran et al, 2008; reviewed in Ishikawa et al, 2011). In addition to the IFT A and B complexes, the IFT particles may also contain the multi-protein BBSome complex, which displays typical IFT-like movement along the ciliary axoneme and which is required for cilium biogenesis and delivery and transport of some ciliary cargo (Blaque et al, 2004; Nachury et al, 2007; Ou et al, 2005; Ou et al, 2007; reviewed in Sung and Leroux, 2013; Bhorgaraju et al, 2013).
PMID: 19450523, 16775004, 23945166, 16061793, 21427764, 16049494, 17314406, 24296415, 15231740, 18327258, 17574030, 22118932, 16229832